Reaction: (9Z,12Z)-octadecadienoate (MNXM1108069) + Lysophosphatidylcholine (homo sapiens, C18:2) (MNXM146584) = Pchol hs 18 2 18 2 (MNXM147585) + H2O (WATER)
Not balanced or not checked.
Compounds:
- (9Z,12Z)-octadecadienoate (MNXM1108069; chebi:30245), C18H31O2, charge -1, SMILES CCCCC/C=C\C/C=C\CCCCCCCC(=O)[O-]
- Lysophosphatidylcholine (homo sapiens, C18:2) (MNXM146584; biggM:lpchol_hs_18_2)
- Pchol hs 18 2 18 2 (MNXM147585; biggM:pchol_hs_18_2_18_2)
- H2O (WATER; mnx:WATER), H2O, charge 0, SMILES [H]O[H]

The same reaction in each source database:
- BiGG: H+ + Linoleic acid (all cis C18:2) n-6 + Lysophosphatidylcholine (homo sapiens, C18:2) = H2O H2O + Pchol hs 18 2 18 2[c]

Names: PLA2 2 18 2 18 2

Source identifiers: BiGG PLA2_2_18_2_18_2
MetaNetX MNXR102893
